cAMP-dependent protein kinase catalytic subunit alpha (gene PRKACA, UniProt P17612, HMDBP01352, locus 19p13.1); also called PKA C-alpha

Organism: Homo sapiens
EC: 2.7.11.11
Location: Nucleus; Cytoplasm
General function: Involved in protein serine/threonine kinase activity
Specific function: Phosphorylates a large number of substrates in the cytoplasm and the nucleus
Domains: Pkinase (PF00069)

Pathways:
Acebutolol Action Pathway (SMP00296); Alprenolol Action Pathway (SMP00297); Amiodarone Action Pathway (SMP00665); Amlodipine Action Pathway (SMP00376); Arbutamine Action Pathway (SMP00664); Atenolol Action Pathway (SMP00298); Betaxolol Action Pathway (SMP00299); Bevantolol Action Pathway (SMP00668); Bisoprolol Action Pathway (SMP00300); Bopindolol Action Pathway (SMP00657); Bupranolol Action Pathway (SMP00670); Carteolol Action Pathway (SMP00658); Carvedilol Action Pathway (SMP00367); Diltiazem Action Pathway (SMP00359); Disopyramide Action Pathway (SMP00325); Dobutamine Action Pathway (SMP00662); Epinephrine Action Pathway (SMP00661); Esmolol Action Pathway (SMP00301); Felodipine Action Pathway (SMP00377); Flecainide Action Pathway (SMP00331); Fosphenytoin (Antiarrhythmic) Action Pathway (SMP00326); Ibutilide Action Pathway (SMP00332); Isoprenaline Action Pathway (SMP00663); Isradipine Action Pathway (SMP00378); Labetalol Action Pathway (SMP00368); Levobunolol Action Pathway (SMP00666); Lidocaine (Antiarrhythmic) Action Pathway (SMP00328); Metipranolol Action Pathway (SMP00667); Metoprolol Action Pathway (SMP00302); Mexiletine Action Pathway (SMP00329); Muscle/Heart Contraction (SMP00588); Nadolol Action Pathway (SMP00303); Nebivolol Action Pathway (SMP00366); Nifedipine Action Pathway (SMP00379); Nimodipine Action Pathway (SMP00380); Nisoldipine Action Pathway (SMP00381); Nitrendipine Action Pathway (SMP00382); Oxprenolol Action Pathway (SMP00304); Penbutolol Action Pathway (SMP00305); Phenytoin (Antiarrhythmic) Action Pathway (SMP00327); Pindolol Action Pathway (SMP00306); Practolol Action Pathway (SMP00669); Procainamide (Antiarrhythmic) Action Pathway (SMP00324); Propranolol Action Pathway (SMP00307); Quinidine Action Pathway (SMP00323); Sotalol Action Pathway (SMP00660); Timolol Action Pathway (SMP00659); Tocainide Action Pathway (SMP00330); Verapamil Action Pathway (SMP00375)

Associated metabolites:
Cyclic AMP; Adenosine triphosphate; ADP; Pentanal (PMID 17139284, 17016423, 10592235)

Gene Ontology:
Function: protein kinase activity; protein serine/threonine kinase activity; catalytic activity; transferase activity, transferring phosphorus-containing groups; kinase activity; nucleoside binding; purine nucleoside binding; adenyl nucleotide binding; transferase activity; adenyl ribonucleotide binding; binding; atp binding
Process: metabolic process; cellular metabolic process; protein amino acid phosphorylation; phosphorylation; phosphate metabolic process; phosphorus metabolic process

References:
PMID 14702039, PMID 15489334, PMID 19690332, PMID 18691976, PMID 19369195, PMID 17081983, PMID 17344846, PMID 17192257, PMID 2843813, PMID 10982398, PMID 10841548, PMID 12509440